MNXR176525: 5-methyltetrahydrosarcinapterin:corrinoid/iron-sulfur protein Co-methyltransferase

Reaction: 5,6,7,8-tetrahydrosarcinapterin (MNXM1462) + a [methyl-Co(III) corrinoid Fe-S protein] (MNXM8875) = 5-methyltetrahydrosarcinapterin (MNXM38238) + Corrinoid-Fe-S-proteins (MNXM506988)
Not balanced or not checked.
Compounds:
- 5,6,7,8-tetrahydrosarcinapterin (MNXM1462; chebi:59924), C35H48N7O19P, charge -4, SMILES C[C@@H]1NC2=C(N[C@H]1[C@@H](C)NC1=CC=C(C[C@H](O)[C@H](O)[C@H](O)CO[C@H]3O[C@H](COP(=O)([O-])O[C@@H](CCC(=O)[O-])C(=O)N[C@@H](CCC(=O)[O-])C(=O)[O-])[C@@H](O)[C@H]3O)C=C1)C(=O)NC(N)=N2
- a [methyl-Co(III) corrinoid Fe-S protein] (MNXM8875; metacycM:Methylated-corrinoid-Fe-S-Proteins), C68H98CoN16O16P*2, charge 2, SMILES [*]N[C@@H](CC1=CNC=[NH+]1)C([*])=O.COC1=CC=C2C(=C1)[NH+]=CN2[C@H]1O[C@H](CO)[C@@H](OP(=O)([O-])O[C@H](C)CNC(=O)CC[C@@]2(C)C3=C(C)C4=[N+]5C(=CC6=[N+]7C(=C(C)C8=[N+]9[C@@](C)([C@@H]([C@@H]2CC(N)=O)N3[Co-2]579C)[C@@](C)(CC(N)=O)[C@@H]8CCC(N)=O)[C@@](C)(CC(N)=O)[C@@H]6CCC(N)=O)C(C)(C)[C@@H]4CCC(N)=O)[C@H]1O
- 5-methyltetrahydrosarcinapterin (MNXM38238; chebi:64267), C36H50N7O19P, charge -4, SMILES C[C@@H]1NC2=C(C(=O)NC(N)=N2)N(C)[C@H]1[C@@H](C)NC1=CC=C(C[C@H](O)[C@H](O)[C@H](O)CO[C@H]2O[C@H](COP(=O)([O-])O[C@@H](CCC(=O)[O-])C(=O)N[C@@H](CCC(=O)[O-])C(=O)[O-])[C@@H](O)[C@H]2O)C=C1
- Corrinoid-Fe-S-proteins (MNXM506988; seedM:cpd26754)
EC numbers: 2.1.1.245 (5-methyltetrahydrosarcinapterin:corrinoid/iron-sulfur protein Co-methyltransferase)

The same reaction in each source database:
- ModelSEED rxn23239 (5-methyltetrahydrosarcinapterin:corrinoid/iron-sulfur protein Co-methyltransferase; RXN-12908.c): tetrahydrosarcinapterin + Methylated-corrinoid-Fe-S-Proteins = 5-Methyl-H4SPT + Corrinoid-Fe-S-proteins
